MNXR163624: ent-isokaurene,[reduced NADPH---hemoprotein reductase]:oxygen oxidoreductase (ent-isokaurene-2beta,3beta-diol forming)

Reaction: ent-isokaurene (MNXM2822) + 2 [Reduced NADPH---hemoprotein reductase] (MNXM728239) + 2 O2 (MNXM735438) = 2 [Oxidized NADPH---hemoprotein reductase] (MNXM729103) + ent-2alpha,3alpha-Dihydroxyisokaurene (MNXM814690) + 2 H2O (WATER)
Not balanced or not checked.
Compounds:
- ent-isokaurene (MNXM2822; chebi:50783), C20H32, charge 0, SMILES CC1=C[C@@]23CC[C@@H]4C(C)(C)CCC[C@@]4(C)[C@@H]2CC[C@@H]1C3
- [Reduced NADPH---hemoprotein reductase] (MNXM728239; keggC:C03024)
- O2 (MNXM735438; chebi:15379), O2, charge 0, SMILES O=O
- [Oxidized NADPH---hemoprotein reductase] (MNXM729103; keggC:C03161)
- ent-2alpha,3alpha-Dihydroxyisokaurene (MNXM814690; keggC:C21831), C20H32O2, charge 0, SMILES CC1=C[C@@]23CC[C@@H]4C(C)(C)[C@@H](O)[C@@H](O)C[C@@]4(C)[C@@H]2CC[C@@H]1C3
- H2O (WATER; mnx:WATER), H2O, charge 0, SMILES [H]O[H]
EC numbers: 1.14.14.76 (ent-isokaurene C2/C3-hydroxylase)

The same reaction in each source database:
- KEGG R12058 (ent-isokaurene,[reduced NADPH---hemoprotein reductase]:oxygen oxidoreductase (ent-isokaurene-2beta,3beta-diol forming)): ent-Isokaurene + 2 Oxygen + 2 [Reduced NADPH---hemoprotein reductase] <=> ent-2alpha,3alpha-Dihydroxyisokaurene + 2 [Oxidized NADPH---hemoprotein reductase] + 2 H2O
